Caption: LPCAT3-dependent hepatic lipid metabolism pathway. In the liver, the FXR regulates cholesterol metabolism by upregulating the expression of PPAR. PPAR directly influences LPCAT3, thereby promoting the expression of SREBP-1c to regulate lipid metabolism. FXR also enhances the expression of SHP, leading to the downregulation of LXR. LXR, an upstream regulator of LPCAT3, upregulates LPCAT3 expression, which subsequently elevates SREBP-1c expression and promotes lipid metabolism. Additionally, FXR directly inhibits SREBP-1c expression, further influencing lipid metabolism. LPCAT3, lyso-phosphatidyl-choline acyltransferase 3; FXR, farnesoid X receptor; PPAR, peroxisome proliferation-activated receptor; SREBP-1c, sterol regulatory element-binding protein-1c; SHP, small heterodimer partner; LXR, liver X receptor alpha; FA, fatty acid; LDL, low density lipoprotein; TG, triglyceride; VLDL, very LDL
Paper: Research progress, challenges and perspectives of phospholipids metabolism in the LXR-LPCAT3 signaling pathway and its relation to NAFLD (Review). Junmin Wang, et al. Int J Mol Med. 2024 Apr;53(4). PMC10903931, F3
Pathway figure: LPCAT3-dependent hepatic lipid metabolism pathway
